dihydroxyfumarate carboxy-lyase
KEGG reaction R03127

Equation
Dihydroxyfumarate <=> 2-Hydroxy-3-oxopropanoate + CO2

Compounds
  CO2 (C00011, CO2)
  Dihydroxyfumarate (C00975, C4H4O6)
  2-Hydroxy-3-oxopropanoate (C01146, C3H4O4)

Substrate-product pairs
  Dihydroxyfumarate / 2-Hydroxy-3-oxopropanoate (RC00853)

Pathways
  Glyoxylate and dicarboxylate metabolism (map00630)
  Metabolic pathways (map01100)

Enzymes
  dihydroxyfumarate decarboxylase (EC 4.1.1.54)

Cross-references
  RHEA: 13848
